ER stress and chemo-resistance: Role of inositol-requiring enzyme 1 alpha (IRE1), activating transcription factor 6 alpha (ATF6), and glucose-regulated protein 78 (GRP78)
Chemotherapy Resistance Explained through Endoplasmic Reticulum Stress-Dependent Signaling. Entaz Bahar, et al. Cancers (Basel). 2019 Mar;11(3):338. PMC6468910, Figure 4

ER stress and chemo-resistance: Role of inositol-requiring enzyme 1 alpha (IRE1), activating transcription factor 6 alpha (ATF6), and glucose-regulated protein 78 (GRP78). Upon ERS, IRE splices and activates the X-box-binding protein 1 (XBP1) that controls cycline A1 expression and regulates HIF1α targets. The activation of IRE1 leads to the activation of c-Jun N-terminal protein kinase (JNK), followed by inducing AP-1 transcriptional activity. The Raf/MEK/ERK pathway is also involved in IRE1-mediated chemo-resistance. ATF6α possesses chemo-resistance through the regulation of ER chaperone BiP protein, mediated by the activation of disulfide isomerase A5 (PDIA5) and p38-dependent ATF6α-mTOR pathway, upon ER stress. GRP78 exhibits its chemo-resistance properties, upon ERS, through the suppression of C/EBP homologous protein (CHOP), Bcl-2-interacting killer (BIK), phorbol-12-myristate-13-acetate-induced protein 1 (PMAIP1) or NOXA, Topo II, and induction of Bcl-2, leading to the activation of caspase-7 dependent apoptosis. GRP78 suppresses G1/S transition-related cyclins (D1, E1, and E2) and cyclin-dependent kinase (CDK4 and CDK6) protein expression. Additionally, the phosphorylation of GRP78 leads to the activation of Ras/MAPK and PI3-kinase downstream signaling, and the recruitment of p21 activated kinases 2 (PAK-2) via NCK, thus, inhibiting the pro-apoptotic protein Bcl-2-associated death (Bad).

Possible Homo sapiens genes, matched automatically to the figure's text: CDK4, CDK6, ATF6, MTOR, PDIA5, BIK, BAD
